A KEGG ortholog group

Reactions catalysed
  Ubiquinone + NADH + H+ + 4 H+ <=> Ubiquinol + NAD+ + 4 H+ (R11945)

Pathways
  Oxidative phosphorylation (map00190)
  Metabolic pathways (map01100)

Modules
  NAD(P)H:quinone oxidoreductase, chloroplasts and cyanobacteria (M00145)

Functional classification
  Enzymes > 7. Translocases > 7.1  Catalysing the translocation of protons > 7.1.1  Linked to oxidoreductase reactions > 7.1.1.2  NADH:ubiquinone reductase (H+-translocating)

Name of this ortholog: NAD(P)H-quinone oxidoreductase subunit 5
KEGG ortholog K05577
Symbol: ndhF
EC: 7.1.1.2

Genes in model organisms
  Arabidopsis thaliana (thale cress): ndhF
  Oryza sativa japonica (Japanese rice): ndhF
  Synechocystis sp. PCC 6803: ndhF

Cross-references
  COG: COG1009
  GO: 0008137
